An enzyme

## Reaction
  tetracycline + NADPH + H+ + O2 = 11a-hydroxytetracycline + NADP+ + H2O

## Reactions in KEGG
  Oxytetracycline + NADPH + H+ + Oxygen <=> 11a-Hydroxyoxytetracycline + NADP+ + H2O (R11525)
  Chlortetracycline + NADPH + H+ + Oxygen <=> 11a-Hydroxy-7-chlortetracycline + NADP+ + H2O (R11526)
  Tetracycline + NADPH + H+ + Oxygen <=> 11a-Hydroxytetracycline + NADP+ + H2O (R11449)

## Substrates
  tetracycline; NADPH; H+; O2

## Products
  11a-hydroxytetracycline; NADP+; H2O

## Pathways
  Tetracycline biosynthesis (map00253)
  Biosynthesis of secondary metabolites (map01110)

The enzyme described above: tetracycline 11a-monooxygenase
EC 1.14.13.231
Class: Oxidoreductases > Acting on paired donors, with incorporation or reduction of molecular oxygen > With NADH or NADPH as one donor, and incorporation of one atom of oxygen into the other donor
Systematic name: tetracycline,NADPH:oxygen oxidoreductase (11a-hydroxylating)
Also called: tetX (gene name)

## Comment
  A flavoprotein (FAD). This bacterial enzyme confers resistance to all clinically relevant tetracyclines when expressed under aerobic conditions. The hydroxylated products are very unstable and lead to intramolecular cyclization and non-enzymic breakdown to undefined products.

## Orthologs
  tetracycline 11a-monooxygenase, tetracycline resistance protein (tetX, K18221)

## History
  EC 1.14.13.231 created 2016

## References
  Yang W et al. TetX is a flavin-dependent monooxygenase conferring resistance to tetracycline antibiotics. J Biol Chem 279:52346-52 (2004) PMID:15452119
  Moore IF et al. Tigecycline is modified by the flavin-dependent monooxygenase TetX. Biochemistry 44:11829-35 (2005) PMID:16128584
  Volkers G et al. Structural basis for a new tetracycline resistance mechanism relying on the TetX  monooxygenase. FEBS Lett 585:1061-6 (2011) PMID:21402075
